TEAD1 (TEA domain transcription factor 1)
Homo sapiens, CollecTRI

Content: signed transcription factor to target gene interactions collected from curated and text-mined resources

Activated targets (20):
- IFITM3 (interferon induced transmembrane protein 3): ExTRI, GEREDB, NTNU curated (sign from the factor's usual mode); PMID 18177740
- NAIP (NLR family apoptosis inhibitory protein): ExTRI, NTNU curated, TRRUST; PMID 23994529
- BMP4 (bone morphogenetic protein 4): SIGNOR; PMID 23673366
- MYF5 (myogenic factor 5): SIGNOR; PMID 20153295, 21527258
- ATP6V0A2 (ATPase H+ transporting V0 subunit a2): TRRUST; PMID 15878913
- FOXM1 (forkhead box M1): SIGNOR; PMID 22286761
- TGFA (transforming growth factor alpha): ExTRI, NTNU curated (sign from the factor's usual mode); PMID 10076050
- TNNT2 (troponin T2, cardiac type): ExTRI, NTNU curated; PMID 23220227
- MYH7 (myosin heavy chain 7): ExTRI, NTNU curated; PMID 10998641, 8253797
- MRPL21 (mitochondrial ribosomal protein L21): ExTRI, NTNU curated (sign from the factor's usual mode); PMID 23220227
- MSLN (mesothelin): DoRothEA-A, HTRI, SIGNOR, TRRUST; PMID 17909009
- CCL5 (C-C motif chemokine ligand 5): GEREDB (sign from the factor's usual mode); PMID 17442931
- FOXO3 (forkhead box O3): SIGNOR; PMID 21211055
- SRF (serum response factor): TRRUST (sign from the factor's usual mode); PMID 24344135
- PAX3 (paired box 3): TRRUST (sign from the factor's usual mode); PMID 21687713
- VEGFA (vascular endothelial growth factor A): TFactS; PMID 12810642, 16288908, 18952601
- NDUFA6 (NADH:ubiquinone oxidoreductase subunit A6): ExTRI, NTNU curated (sign from the factor's usual mode); PMID 23220227
- ANKRD1 (ankyrin repeat domain 1): ExTRI, GEREDB, NTNU curated; PMID 12384280
- CCND1 (cyclin D1): SIGNOR; PMID 20153295, 22286761
- FGFR1 (fibroblast growth factor receptor 1): ExTRI, NTNU curated; PMID 19285023

Repressed targets (5):
- CS (citrate synthase): ExTRI, NTNU curated; PMID 7775450, 9259315
- CSH2 (chorionic somatomammotropin hormone 2): GEREDB; PMID 10727247, 7775450, 8621623
- GH1 (growth hormone 1): ExTRI, NTNU curated; PMID 9259315
- IVL (involucrin): ExTRI, NTNU curated; PMID 8554386
- PRL (prolactin): ExTRI, GEREDB, NTNU curated; PMID 18775765
